Organism: Homo sapiens
Source: CORUM
Cell line: HEK293 cells
Purification: far western blotting; mass spectrometry studies of complexes; flag tag
Reference: PMID 33961781

Subunits (2):
- GSPT2 (G1 to S phase transition 2): Eukaryotic peptide chain release factor GTP-binding subunit ERF3B
- PDE1C (phosphodiesterase 1C): Dual specificity calcium/calmodulin-dependent 3',5'-cyclic nucleotide phosphodiesterase 1C

Complex: GSPT2-PDE1C complex
The PDE1 family is encoded by three distinct genes, PDE1A, 1B and 1C with multiple N- or C- terminal splice variants within those isoforms. In vitro, PDE1 catalytic activity can be stimulated by calcium and calmodulin. Therefore PDE1 is also referred to as Ca2+/calmodulin-stimulated PDE. PDE1A and PDE1B have been shown to have a high specificity for cGMP, while PDE1C is selective for both cGMP and cAMP (PMID: 21962439). The polypeptide chain release factor eRF3 was found to interact with PDE1C (PMID: 33961781).
Functions: 3',5'-cyclic-nucleotide phosphodiesterase activity; translation release factor complex; calmodulin-activated 3',5'-cyclic-GMP phosphodiesterase activity; calmodulin-activated 3',5'-cyclic-AMP phosphodiesterase activity
Drugs: Dipyridamole is a non-selective phosphodiesterase (PDE) inhibitor and protects from alpha-Syn-induced toxicity. Neuroprotective efficacy of dipyridamole in human patients appears unlikely, since it does not penetrate the blood-brain barrier. It has little effects on cAMP but mainly elevates cGMP levels. PDE1A and PDE1C isoforms are the relevant therapeutic targets of vinpocetine (PMID: 28904388). The activities of PDE1C, 3A, and 3B were directly inhibited by amlexanox (PMID: 32504661).
